One subsystem of iG2583_1286, a genome-scale metabolic model of Escherichia coli O55:H7 str. CB9615: 271 reactions and 7 genes (part 2 of 2).

134. Glyceraldehyde transport via diffusion (extracellular to periplasm)
   D-Glyceraldehyde [extracellular space] ⇌ D-Glyceraldehyde [periplasm]
   Genes: phoE or ompF or ompN or ompC

135. Glycine transport via diffusion (extracellular to periplasm)
   Glycine [extracellular space] ⇌ Glycine [periplasm]
   Genes: phoE or ompF or ompN or ompC

136. Glycine betaine transport via diffusion (extracellular to periplasm)
   Glycine betaine [extracellular space] ⇌ Glycine betaine [periplasm]
   Genes: phoE or ompF or ompN or ompC

137. Glycerol-2-phosphate transport via diffusion (extracellular to periplasm)
   Glycerol 2-phosphate [extracellular space] ⇌ Glycerol 2-phosphate [periplasm]
   Genes: ompC or phoE or ompF or ompN

138. GMP transport via diffusion (extracellular to periplasm)
   GMP [extracellular space] ⇌ GMP [periplasm]
   Genes: ompN or ompC or phoE or ompF

139. Glutathione transport via diffusion (extracellular to periplasm)
   Reduced glutathione [extracellular space] ⇌ Reduced glutathione [periplasm]
   Genes: phoE or ompF or ompN or ompC

140. GTP transport via diffusion (extracellular to periplasm)
   GTP [extracellular space] ⇌ GTP [periplasm]
   Genes: phoE or ompF or ompN or ompC

141. Guanosine transport via diffusion (extracellular to periplasm)
   Guanosine [extracellular space] ⇌ Guanosine [periplasm]
   Genes: phoE or ompF or ompN or ompC

142. Glutathione (ox) transport via diffusion (extracellular to periplasm)
   Oxidized glutathione [extracellular space] ⇌ Oxidized glutathione [periplasm]
   Genes: phoE or ompF or ompN or ompC

143. Hydrogen peroxide transport via diffusion (external)
   Hydrogen peroxide [extracellular space] ⇌ Hydrogen peroxide [periplasm]
   Genes: phoE or ompF or ompN or ompC

144. H2O transport via diffusion (extracellular to periplasm)
   H2O [extracellular space] ⇌ H2O [periplasm]
   Genes: ompA or ompL or ompC or phoE or ompG or ompN or ompF (can also be spontaneous)

145. H2s transport via diffusion (extracellular to periplasm)
   Hydrogen sulfide [extracellular space] ⇌ Hydrogen sulfide [periplasm]
   Genes: phoE or ompF or ompN or ompC

146. Hydrogen transport via diffusion (extracellular to periplasm)
   Hydrogen [extracellular space] ⇌ Hydrogen [periplasm]
   Genes: phoE or ompF or ompN or ompC

147. L-histidine transport via diffusion (extracellular to periplasm)
   L-Histidine [extracellular space] ⇌ L-Histidine [periplasm]
   Genes: phoE or ompF or ompN or ompC

148. L-homoserine transport via diffusion (extracellular to periplasm)
   L-Homoserine [extracellular space] ⇌ L-Homoserine [periplasm]
   Genes: phoE or ompF or ompN or ompC

149. 3-(3-hydroxyphenyl)propionate transport via diffusion (extracellular to periplasm)
   3-(3-hydroxy-phenyl)propionate [extracellular space] ⇌ 3-(3-hydroxy-phenyl)propionate [periplasm]
   Genes: ompF or ompN or ompC or phoE

150. 3-hydroxycinnamic acid transport via diffusion (extracellular to periplasm)
   3-hydroxycinnamic acid [extracellular space] ⇌ 3-hydroxycinnamic acid [periplasm]
   Genes: phoE or ompF or ompN or ompC

151. Hexanoate transport via diffusion (extracellular to periplasm)
   Hexanoate (n-C6:0) [extracellular space] ⇌ Hexanoate (n-C6:0) [periplasm]
   Genes: ompC or phoE or ompF or ompN

152. Hypoxanthine transport via diffusion (extracellular to periplasm)
   Hypoxanthine [extracellular space] ⇌ Hypoxanthine [periplasm]
   Genes: phoE or ompF or ompN or ompC

153. Proton transport via diffusion (extracellular to periplasm)
   H+ [extracellular space] ⇌ H+ [periplasm]
   Genes: ompF or ompN or ompC or phoE

154. Mercury (Hg+2) transport via diffusion (extracellular to periplasm)
   Mercury charged 2 [extracellular space] ⇌ Mercury charged 2 [periplasm]
   Genes: phoE or ompF or ompN or ompC

155. L-isoleucine transport via diffusion (extracellular to periplasm)
   L-Isoleucine [extracellular space] ⇌ L-Isoleucine [periplasm]
   Genes: phoE or ompF or ompN or ompC

156. IMP transport via diffusion (extracellular to periplasm)
   IMP [extracellular space] ⇌ IMP [periplasm]
   Genes: phoE or ompF or ompN or ompC

157. L-idonate transport via diffusion (extracellular to periplasm)
   L-Idonate [extracellular space] ⇌ L-Idonate [periplasm]
   Genes: phoE or ompF or ompN or ompC

158. Indole transport via diffusion (extracellular to periplasm)
   Indole [extracellular space] ⇌ Indole [periplasm]
   Genes: phoE or ompF or ompN or ompC

159. Inositol transport via diffusion (extracellular to periplasm)
   Myo-Inositol [extracellular space] ⇌ Myo-Inositol [periplasm]
   Genes: phoE or ompF or ompN or ompC

160. Formate transport via diffusion (extracellular to periplasm)
   Formate [extracellular space] ⇌ Formate [periplasm]
   Genes: phoE or ompF or ompN or ompC

161. Isethionate transport via diffusion (extracellular to periplasm)
   Isethionic acid [extracellular space] ⇌ Isethionic acid [periplasm]
   Genes: phoE or ompF or ompN or ompC

162. Lactose transport via diffusion (extracellular to periplasm)
   Lactose [extracellular space] ⇌ Lactose [periplasm]
   Genes: phoE or ompF or ompN or ompC

163. L-leucine transport via diffusion (extracellular to periplasm)
   L-Leucine [extracellular space] ⇌ L-Leucine [periplasm]
   Genes: phoE or ompF or ompN or ompC

164. Potassium transport via diffusion (extracellular to periplasm)
   Potassium [extracellular space] ⇌ Potassium [periplasm]
   Genes: phoE or ompF or ompN or ompC

165. L-lactate transport via diffusion (extracellular to periplasm)
   L-Lactate [extracellular space] ⇌ L-Lactate [periplasm]
   Genes: ompF or ompN or ompC or phoE

166. Lipoate transport via diffusion (extracellular to periplasm)
   Lipoate [extracellular space] ⇌ Lipoate [periplasm]
   Genes: ompN or ompC or ompF or phoE

167. L-alanyl-D-glutamate transport via diffusion (extracellular to periplasm)
   L-alanine-D-glutamate [extracellular space] ⇌ L-alanine-D-glutamate [periplasm]
   Genes: ompC or ompN or phoE or ompF

168. L-alanyl-L-glutamate transport via diffusion (extracellular to periplasm)
   L-alanine-L-glutamate [extracellular space] ⇌ L-alanine-L-glutamate [periplasm]
   Genes: ompC or ompN or phoE or ompF

169. Mannose 6-phosphate transport via diffusion (extracellular to periplasm)
   D-Mannose 6-phosphate [extracellular space] ⇌ D-Mannose 6-phosphate [periplasm]
   Genes: phoE or ompF or ompN or ompC

170. 2-O-alpha-mannosyl-D-glycerate transport via diffusion (extracellular to periplasm)
   2(alpha-D-Mannosyl)-D-glycerate [extracellular space] ⇌ 2(alpha-D-Mannosyl)-D-glycerate [periplasm]
   Genes: phoE or ompF or ompN or ompC

171. Magnesium (Mg+2) transport via diffusion (extracellular to periplasm)
   Magnesium [extracellular space] ⇌ Magnesium [periplasm]
   Genes: phoE or ompF or ompN or ompC

172. Minocycline transport via diffusion (extracellular to periplasm)
   Minocycline [extracellular space] ⇌ Minocycline [periplasm]
   Genes: ompN or ompC or ompF or phoE

173. L-lysine transport via diffusion (extracellular to periplasm)
   L-Lysine [extracellular space] ⇌ L-Lysine [periplasm]
   Genes: phoE or ompF or ompN or ompC

174. L-Lyxose transport via diffusion (extracellular to periplasm)
   L-Lyxose [extracellular space] ⇌ L-Lyxose [periplasm]
   Genes: phoE or ompF or ompN or ompC

175. D-mannose transport via diffusion (extracellular to periplasm)
   D-Mannose [extracellular space] ⇌ D-Mannose [periplasm]
   Genes: phoE or ompF or ompN or ompC

176. D-Malate transport via diffusion (extracellular to periplasm)
   D-Malate [extracellular space] ⇌ D-Malate [periplasm]
   Genes: ompC or ompN or phoE or ompF

177. S-methyl-L-methionine transport via diffusion (extracellular to periplasm)
   S-Methyl-L-methionine [extracellular space] ⇌ S-Methyl-L-methionine [periplasm]
   Genes: phoE or ompF or ompN or ompC

178. Malate transport via diffusion (extracellular to periplasm)
   L-Malate [extracellular space] ⇌ L-Malate [periplasm]
   Genes: phoE or ompF or ompN or ompC

179. Mannitol transport via diffusion (extracellular to periplasm)
   D-Mannitol [extracellular space] ⇌ D-Mannitol [periplasm]
   Genes: phoE or ompF or ompN or ompC

180. Manganese (Mn+2) transport via diffusion (extracellular to periplasm)
   Manganese [extracellular space] ⇌ Manganese [periplasm]
   Genes: phoE or ompF or ompN or ompC

181. Molybdate transport via diffusion (extracellular to periplasm)
   Molybdate [extracellular space] ⇌ Molybdate [periplasm]
   Genes: phoE or ompF or ompN or ompC

182. Methanesulfonate transport via diffusion (extracellular to periplasm)
   Methanesulfonate [extracellular space] ⇌ Methanesulfonate [periplasm]
   Genes: phoE or ompF or ompN or ompC

183. Nitrious oxide transport via diffusion (extracellular to periplasm)
   Nitrous oxide [extracellular space] ⇌ Nitrous oxide [periplasm]
   Genes: phoE or ompF or ompN or ompC

184. Nicotinic acid transport via diffusion (extracellular to periplasm)
   Nicotinate [extracellular space] ⇌ Nicotinate [periplasm]
   Genes: phoE or ompF or ompN or ompC

185. Nickel transport via diffusion (extracellular to periplasm)
   Nickel [extracellular space] ⇌ Nickel [periplasm]
   Genes: phoE or ompF or ompN or ompC

186. NMN transport via diffusion (extracellular to periplasm)
   NMN [extracellular space] ⇌ NMN [periplasm]
   Genes: phoE or ompF or ompN or ompC

187. Nitrite transport via diffusion (extracellular to periplasm)
   Nitrite [extracellular space] ⇌ Nitrite [periplasm]
   Genes: phoE or ompF or ompN or ompC

188. Nitrate transport via diffusion (extracellular to periplasm)
   Nitrate [extracellular space] ⇌ Nitrate [periplasm]
   Genes: ompN or phoE or ompF or ompC

189. Sodium transport via diffusion (extracellular to periplasm)
   Sodium [extracellular space] ⇌ Sodium [periplasm]
   Genes: phoE or ompF or ompN or ompC

190. Nitric oxide transport via diffusion (extracellular to periplasm)
   Nitric oxide [extracellular space] ⇌ Nitric oxide [periplasm]
   Genes: phoE or ompF or ompN or ompC

191. Ammonia transport via diffusion (extracellular to periplasm)
   Ammonium [extracellular space] ⇌ Ammonium [periplasm]
   Genes: phoE or ompF or ompN or ompC

192. Ornithine transport via diffusion (extracellular to periplasm)
   Ornithine [extracellular space] ⇌ Ornithine [periplasm]
   Genes: phoE or ompF or ompN or ompC

193. Orotate transport via diffusion (extracellular to periplasm)
   Orotate [extracellular space] ⇌ Orotate [periplasm]
   Genes: ompC or ompN or ompF or phoE

194. Superoxide anion transport via diffusion (extracellular to periplasm)
   Superoxide anion [extracellular space] ⇌ Superoxide anion [periplasm]
   Genes: ompN or ompC or phoE or ompF

195. Oxygen transport via diffusion (extracellular to periplasm)
   O2 [extracellular space] ⇌ O2 [periplasm]
   Genes: phoE or ompF or ompN or ompC

196. Phenethylacetaldehyde transport via diffusion (extracellular to periplasm)
   Phenylacetaldehyde [extracellular space] ⇌ Phenylacetaldehyde [periplasm]
   Genes: phoE or ompF or ompN or ompC

197. Octanoate transport via diffusion (extracellular to periplasm)
   Octanoate (n-C8:0) [extracellular space] ⇌ Octanoate (n-C8:0) [periplasm]
   Genes: phoE or ompF or ompN or ompC

198. Melibiose transport via diffusion (extracellular to periplasm)
   Melibiose [extracellular space] ⇌ Melibiose [periplasm]
   Genes: phoE or ompF or ompN or ompC

199. Methanol transport via diffusion (extracellular to periplasm)
   Methanol [extracellular space] ⇌ Methanol [periplasm]
   Genes: ompN or ompF or ompC or phoE

200. Phenethylamine transport via diffusion (extracellular to periplasm)
   Phenethylamine [extracellular space] ⇌ Phenethylamine [periplasm]
   Genes: phoE or ompF or ompN or ompC

201. D-methionine transport via diffusion (extracellular to periplasm)
   D-Methionine [extracellular space] ⇌ D-Methionine [periplasm]
   Genes: phoE or ompF or ompN or ompC

202. L-methionine S-oxide diffusion (extracellular)
   L-Methionine Sulfoxide [extracellular space] ⇌ L-Methionine Sulfoxide [periplasm]
   Genes: phoE or ompF or ompN or ompC

203. L-methionine R-oxide diffusion (extracellular)
   L-methionine-R-sulfoxide [extracellular space] ⇌ L-methionine-R-sulfoxide [periplasm]
   Genes: phoE or ompF or ompN or ompC

204. L-phenylalanine transport via diffusion (extracellular to periplasm)
   L-Phenylalanine [extracellular space] ⇌ L-Phenylalanine [periplasm]
   Genes: phoE or ompF or ompN or ompC

205. Phosphate transport via diffusion (extracellular to periplasm)
   Phosphate [extracellular space] ⇌ Phosphate [periplasm]
   Genes: phoE or ompF or ompN or ompC

206. Pantothenate transport via diffusion (extracellular to periplasm)
   (R)-Pantothenate [extracellular space] ⇌ (R)-Pantothenate [periplasm]
   Genes: phoE or ompF or ompN or ompC

207. L-methionine transport via diffusion (extracellular to periplasm)
   L-Methionine [extracellular space] ⇌ L-Methionine [periplasm]
   Genes: phoE or ompF or ompN or ompC

208. 3-phenylpropionate transport via diffusion (extracellular to periplasm)
   Phenylpropanoate [extracellular space] ⇌ Phenylpropanoate [periplasm]
   Genes: phoE or ompF or ompN or ompC

209. Propanal transport via diffusion (extracellular to periplasm)
   Propanal [extracellular space] ⇌ Propanal [periplasm]
   Genes: phoE or ompF or ompN or ompC

210. Propionate transport via diffusion
   Propionate (n-C3:0) [extracellular space] ⇌ Propionate (n-C3:0) [periplasm]
   Genes: ompN or ompF or ompC or phoE

211. Phosphonate transport via diffusion (extracellular to periplasm)
   Phosphonate [extracellular space] ⇌ Phosphonate [periplasm]
   Genes: phoE or ompF or ompN or ompC

212. Putrescine transport via diffusion (extracellular to periplasm)
   Putrescine [extracellular space] ⇌ Putrescine [periplasm]
   Genes: phoE or ompF or ompN or ompC

213. L-Prolinylglycine transport via diffusion (extracellular to periplasm)
   L-Prolinylglycine [extracellular space] ⇌ L-Prolinylglycine [periplasm]
   Genes: phoE or ompF or ompN or ompC

214. L-proline transport via diffusion (extracellular to periplasm)
   L-Proline [extracellular space] ⇌ L-Proline [periplasm]
   Genes: ompN or ompC or phoE or ompF

215. Psicoselysine transporter via diffusion (extracellular)
   Psicoselysine [extracellular space] ⇌ Psicoselysine [periplasm]
   Genes: ompC or ompN or phoE or ompF

216. Phospho-L-serine transport via diffusion (extracellular to periplasm)
   O-Phospho-L-serine [extracellular space] ⇌ O-Phospho-L-serine [periplasm]
   Genes: phoE or ompF or ompN or ompC

217. D-sorbitol transport via diffusion (extracellular to periplasm)
   D-Sorbitol [extracellular space] ⇌ D-Sorbitol [periplasm]
   Genes: phoE or ompF or ompN or ompC

218. Selenate transport via diffusion (extracellular to periplasm)
   Selenate [extracellular space] ⇌ Selenate [periplasm]
   Genes: ompN or ompF or ompC or phoE

219. Pyridoxamine transport via diffusion (extracellular)
   Pyridoxamine [extracellular space] ⇌ Pyridoxamine [periplasm]
   Genes: ompC or ompF or ompN or phoE

220. Sucrose transport transport via diffusion (extracellular to periplasm)
   Sucrose [extracellular space] ⇌ Sucrose [periplasm]
   Genes: phoE or ompF or ompN or ompC

221. Sulfoaceate transport via diffusion (extracellular to periplasm)
   Sulfoacetate [extracellular space] ⇌ Sulfoacetate [periplasm]
   Genes: ompN or ompC or phoE or ompF

222. L-serine transport via diffusion (extracellular to periplasm)
   L-Serine [extracellular space] ⇌ L-Serine [periplasm]
   Genes: phoE or ompF or ompN or ompC

223. D-tartrate transport via diffusion (extracellular to periplasm)
   D-tartrate [extracellular space] ⇌ D-tartrate [periplasm]
   Genes: ompN or ompC or phoE or ompF

224. Tartrate transport via diffusion (extracellular to periplasm)
   L-tartrate [extracellular space] ⇌ L-tartrate [periplasm]
   Genes: phoE or ompF or ompN or ompC

225. Pyridoxine transport via diffusion (extracellular)
   Pyridoxine [extracellular space] ⇌ Pyridoxine [periplasm]
   Genes: ompC or ompF or ompN or phoE

226. Shikimate transport via diffusion (extracellular to periplasm)
   Shikimate [extracellular space] ⇌ Shikimate [periplasm]
   Genes: phoE or ompF or ompN or ompC

227. Selenite transport via diffusion (extracellular to periplasm)
   Selenite [extracellular space] ⇌ Selenite [periplasm]
   Genes: ompN or ompF or ompC or phoE

228. Taurine transport via diffusion (extracellular to periplasm)
   Taurine [extracellular space] ⇌ Taurine [periplasm]
   Genes: phoE or ompF or ompN or ompC

229. Thiocyanate transport via diffusion (extracellular to periplasm)
   Thiocyanate [extracellular space] ⇌ Thiocyanate [periplasm]
   Genes: phoE or ompF or ompN or ompC

230. SO2 transport via diffusion (extracellular to periplasm)
   Sulfur dioxide [extracellular space] ⇌ Sulfur dioxide [periplasm]
   Genes: phoE or ompF or ompN or ompC

231. Sulfite transport via diffusion (extracellular to periplasm)
   Sulfite [extracellular space] ⇌ Sulfite [periplasm]
   Genes: phoE or ompF or ompN or ompC

232. Sulfate transport via diffusion (extracellular to periplasm)
   Sulfate [extracellular space] ⇌ Sulfate [periplasm]
   Genes: phoE or ompF or ompN or ompC

233. Pyridoxal transport via diffusion (extracellular)
   Pyridoxal [extracellular space] ⇌ Pyridoxal [periplasm]
   Genes: ompC or ompF or ompN or phoE

234. Thymidine transport via diffusion (extracellular to periplasm)
   Thymidine [extracellular space] ⇌ Thymidine [periplasm]
   Genes: phoE or ompF or ompN or ompC

235. Spermidine transport via diffusion (extracellular to periplasm)
   Spermidine [extracellular space] ⇌ Spermidine [periplasm]
   Genes: phoE or ompF or ompN or ompC

236. Thiamine transport via diffusion (extracellular to periplasm)
   Thiamin [extracellular space] ⇌ Thiamin [periplasm]
   Genes: phoE or ompF or ompN or ompC

237. Phospho-L-threonine transport via diffusion (extracellular to periplasm)
   L-Threonine O-3-phosphate [extracellular space] ⇌ L-Threonine O-3-phosphate [periplasm]
   Genes: phoE or ompF or ompN or ompC

238. Succinate transport via diffusion (extracellular to periplasm)
   Succinate [extracellular space] ⇌ Succinate [periplasm]
   Genes: phoE or ompF or ompN or ompC

239. L-threonine transport via diffusion (extracellular to periplasm)
   L-Threonine [extracellular space] ⇌ L-Threonine [periplasm]
   Genes: phoE or ompF or ompN or ompC

240. Thymine transport via diffusion (extracellular to periplasm)
   Thymine [extracellular space] ⇌ Thymine [periplasm]
   Genes: ompF or ompN or ompC or phoE

241. L-tyrosine transport via diffusion (extracellular to periplasm)
   L-Tyrosine [extracellular space] ⇌ L-Tyrosine [periplasm]
   Genes: phoE or ompF or ompN or ompC

242. Pyruvate transport via diffusion (extracellular to periplasm)
   Pyruvate [extracellular space] ⇌ Pyruvate [periplasm]
   Genes: phoE or ompF or ompN or ompC

243. Trimethylamine N-oxide transport via diffusion (extracellular to periplasm)
   Trimethylamine N-oxide [extracellular space] ⇌ Trimethylamine N-oxide [periplasm]
   Genes: phoE or ompF or ompN or ompC

244. Trimethylamine transport via diffusion (extracellular to periplasm)
   Trimethylamine [extracellular space] ⇌ Trimethylamine [periplasm]
   Genes: phoE or ompF or ompN or ompC

245. UDP-N-acetyl-D-glucosamine transport via diffusion (extracellular to periplasm)
   UDP-N-acetyl-D-glucosamine [extracellular space] ⇌ UDP-N-acetyl-D-glucosamine [periplasm]
   Genes: phoE or ompF or ompN or ompC

246. Quinate transport via diffusion (extracellular to periplasm)
   Quinate [extracellular space] ⇌ Quinate [periplasm]
   Genes: ompC or ompN or phoE or ompF

247. Trehalose transport via diffusion (extracellular to periplasm)
   Trehalose [extracellular space] ⇌ Trehalose [periplasm]
   Genes: phoE or ompF or ompN or ompC

248. UDP-N-acetyl-D-galactosamine transport via diffusion (extracellular to periplasm)
   UDP-N-acetyl-D-galactosamine [extracellular space] ⇌ UDP-N-acetyl-D-galactosamine [periplasm]
   Genes: phoE or ompF or ompN or ompC

249. UDPgalactose transport via diffusion (extracellular to periplasm)
   UDPgalactose [extracellular space] ⇌ UDPgalactose [periplasm]
   Genes: phoE or ompF or ompN or ompC

250. UDP-D-glucuronate transport via diffusion (extracellular to periplasm)
   UDP-D-glucuronate [extracellular space] ⇌ UDP-D-glucuronate [periplasm]
   Genes: phoE or ompF or ompN or ompC

251. L-tryptophan transport via diffusion (extracellular to periplasm)
   L-Tryptophan [extracellular space] ⇌ L-Tryptophan [periplasm]
   Genes: phoE or ompF or ompN or ompC

252. UDPglucose transport via diffusion (extracellular to periplasm)
   UDPglucose [extracellular space] ⇌ UDPglucose [periplasm]
   Genes: phoE or ompF or ompN or ompC

253. Thiosulfate transport via diffusion (extracellular to periplasm)
   Thiosulfate [extracellular space] ⇌ Thiosulfate [periplasm]
   Genes: phoE or ompF or ompN or ompC

254. Tetracycline transport via diffusion (extracellular to periplasm)
   Tetracycline [extracellular space] ⇌ Tetracycline [periplasm]
   Genes: ompN or ompC or ompF or phoE

255. Tungstate transport via diffusion (extracellular to periplasm)
   Tungstate [extracellular space] ⇌ Tungstate [periplasm]
   Genes: ompC or ompN or phoE or ompF

256. Tyramine transport via diffusion (extracellular to periplasm)
   Tyramine [extracellular space] ⇌ Tyramine [periplasm]
   Genes: phoE or ompF or ompN or ompC

257. UMP transport via diffusion (extracellular to periplasm)
   UMP [extracellular space] ⇌ UMP [periplasm]
   Genes: ompF or ompN or ompC or phoE

258. Phopho-L-tyrosine transport via diffusion (extracellular to periplasm)
   Phosphotyrosine [extracellular space] ⇌ Phosphotyrosine [periplasm]
   Genes: ompC or phoE or ompF or ompN

259. Urea transport via diffusion (extracellular to periplasm)
   Urea [extracellular space] ⇌ Urea [periplasm]
   Genes: phoE or ompF or ompN or ompC

260. Uracil transport via diffusion (extracellular to periplasm)
   Uracil [extracellular space] ⇌ Uracil [periplasm]
   Genes: phoE or ompF or ompN or ompC

261. Ribose 5-phosphate transport via diffusion (extracellular to periplasm)
   Alpha-D-Ribose 5-phosphate [extracellular space] ⇌ Alpha-D-Ribose 5-phosphate [periplasm]
   Genes: phoE or ompF or ompN or ompC

262. L-valine transport via diffusion (extracellular to periplasm)
   L-Valine [extracellular space] ⇌ L-Valine [periplasm]
   Genes: phoE or ompF or ompN or ompC

263. Xanthine transport via diffusion (extracellular to periplasm)
   Xanthine [extracellular space] ⇌ Xanthine [periplasm]
   Genes: phoE or ompF or ompN or ompC

264. XMP transport via diffusion (extracellular to periplasm)
   Xanthosine 5'-phosphate [extracellular space] ⇌ Xanthosine 5'-phosphate [periplasm]
   Genes: phoE or ompF or ompN or ompC

265. Xanthosine transport via diffusion (extracellular to periplasm)
   Xanthosine [extracellular space] ⇌ Xanthosine [periplasm]
   Genes: phoE or ompF or ompN or ompC

266. L-xylulose transport via diffusion (extracellular to periplasm)
   L-Xylulose [extracellular space] ⇌ L-Xylulose [periplasm]
   Genes: phoE or ompF or ompN or ompC

267. D-xylose transport via diffusion (extracellular to periplasm)
   D-Xylose [extracellular space] ⇌ D-Xylose [periplasm]
   Genes: phoE or ompF or ompN or ompC

268. Zinc (Zn+2) transport via diffusion (extracellular to periplasm)
   Zinc [extracellular space] ⇌ Zinc [periplasm]
   Genes: phoE or ompF or ompN or ompC

269. Ribose transport via diffusion (extracellular to periplasm)
   D-Ribose [extracellular space] ⇌ D-Ribose [periplasm]
   Genes: phoE or ompF or ompN or ompC

270. L-rhamnose transport via diffusion (extracellular to periplasm)
   L-Rhamnose [extracellular space] ⇌ L-Rhamnose [periplasm]
   Genes: ompC or phoE or ompF or ompN

271. D-arabinose transport via diffusion (extracellular to periplasm)
   D Arabinose [extracellular space] ⇌ D Arabinose [periplasm]
   Genes: phoE or ompF or ompN or ompC

Subsystem: Transport, Outer Membrane Porin